A biochemical reaction

## Equation
S-Adenosyl-L-methionine + Cobalt-factor III + Reduced acceptor <=> S-Adenosyl-L-homocysteine + Cobalt-precorrin 4 + Acceptor

## Compounds
  S-Adenosyl-L-methionine (C00019, C15H22N6O5S)
  S-Adenosyl-L-homocysteine (C00021, C14H20N6O5S)
  Acceptor (C00028)
  Reduced acceptor (C00030)
  Cobalt-precorrin 4 (C11540, C44H50CoN4O16)
  Cobalt-factor III (C17401, C43H46CoN4O16)

## Substrate-product pairs
  Cobalt-precorrin 4 / Cobalt-factor III (RC03479)

## Pathways
  Porphyrin metabolism (map00860)
  Metabolic pathways (map01100)
  Biosynthesis of cofactors (map01240)

## Modules
  Cobalamin biosynthesis, anaerobic, uroporphyrinogen III => sirohydrochlorin => cobyrinate a,c-diamide (M00924)

Name of this reaction: S-adenosyl-L-methionine:cobalt-factor III 17-methyltransferase (ring contracting)
KEGG reaction R11580

## Enzymes
  cobalt-factor III methyltransferase (EC 2.1.1.272)

## Orthologs
  precorrin-3B C17-methyltransferase / cobalt-factor III methyltransferase (cobJ, cbiH, K05934)
  cobalt-precorrin 5A hydrolase / cobalt-factor III methyltransferase / precorrin-3B C17-methyltransferase (cbiGH-cobJ, K13541)
  cobalt-factor III methyltransferase (cbiH60, K21479)
